A compound

Properties
* Formula: C15H24
* Exact mass: 204.1878
* Mol weight: 204.35

Reactions
* trans,trans-Farnesyl diphosphate <=> this compound + Diphosphate (R08540, EC 4.2.3.56)

Pathways
* Sesquiterpenoid and triterpenoid biosynthesis (map00909)
* Metabolic pathways (map01100)
* Biosynthesis of secondary metabolites (map01110)

Classification
* Lipids > PR  Prenol lipids > PR01 Isoprenoids > PR0103 C15 isoprenoids (sesquiterpenes) > PR010311 Humulane sesquiterpenoids
* Phytochemical compounds > Terpenoids > Sesquiterpenoids (C15) > Humulenes
* Secondary metabolites in pathway maps [br08011.html] > Biosynthetic pathways and modules of secondary metabolites

This compound is gamma-Humulene.
KEGG compound C16829

Cross-references
* PubChem: 96023353
* ChEBI: 49292
* LIPIDMAPS: LMPR0103110002
* J-GLOBAL: J17.061E
